Pathway figure: Novel LAMC2 fusion protein has tumor‐promoting properties in ovarian carcinoma
Paper: Novel LAMC2 fusion protein has tumor‐promoting properties in ovarian carcinoma. Hoshino Daisuke, et al. Cancer Sci. 2021 Dec;112(12):4957-4967. PMC8645749, F6
Text mining of the figure suggests these Mus musculus genes: Egfr, Egf, Lamc2

Caption: Schematic model of activation of the epidermal growth factor receptor (EGFR) signaling pathway by laminin‐γ2 (Lm‐γ2) chains. A, Canonical pathway of EGFR activation by Lm‐γ2 chain. Cleavage of Lm‐γ2 chain by MMPs releases the N‐terminal domains that contain a laminin‐EGF‐like motif, which promotes tumor progression by activation of the EGFR pathway. Noncleaved Lm‐γ2 chain assembles into other laminin subunits, and forms Lm‐332. Cleavage of γ2 chain in Lm‐332 by MMPs is more resistant than in monomeric Lm‐γ2m (Lm‐γ2m). B, Noncanonical pathway of activation of the EGFR pathway by C‐terminally truncated Lm‐γ2 (Lm‐γ2F). Lm‐γ2F generated by chromosomal translocation between LAMC2 and NR6A1 genes results in the fusion transcript that contains the Lm‐EGF‐like motif and lacks domain I/II (DI/II) required for its assembly with other Lm subunits (α and β). Lm‐γ2F can directly bind to EGFR and activate the EGFR and AKT pathways, in turn increasing Lm‐γ2 expression as a result of the positive feedback loop
